Pathway figure: Cerebral CYP enzymes in major endogenous substance metabolism
Paper: Brain Cytochrome P450: Navigating Neurological Health and Metabolic Regulation. Pradeepraj Durairaj, et al. J Xenobiot. 2025 Apr;15(2). PMC11932283, F4

Caption: Cerebral CYP enzymes in major endogenous substance metabolism. (A) Cholesterol metabolism: Overview of key steps in the conversion of cholesterol and its derivatives mediated by cerebral CYP enzymes, highlighting pathways involved in neurosteroid synthesis and oxysterol production. Cholesterol is converted into pregnenolone by CYP11A1, while CYP46A1 catalyzes the production of 24S-hydroxycholesterol, and CYP27A1 converts cholesterol into 27-hydroxycholesterol. (B) Polyunsaturated fatty acid metabolism: Representation of major pathways catalyzed by cerebral CYP enzymes in the metabolism of polyunsaturated fatty acids (PUFAs). CYP epoxygenase converts arachidonic acid into 14,15-epoxyeicosatrienoic acid, which is further metabolized into 14,15-dihydroxyeicosatrienoic acid by epoxide hydrolase. Additionally, CYP ω-hydroxylase facilitates the formation of hydroxylated derivatives, such as 20-hydroxyeicosatetraenoic acid and 19-hydroxyeicosatetraenoic acid
